The pathway of acylceramide synthesis in keratinocytes
Recent advances in understanding inherited disorders of keratinization. Theodore Zaki, et al. F1000Res. 2018;7:F1000 Faculty Rev-919. PMC6024232, F2

Key enzymes whose deficiencies are known to cause disorders of keratinization are in red and are designated by dotted arrows. CERS3, ceramide synthase 3; CYP4F22, cytochrome P450 family 4 subfamily F member 22; ELOVL, elongation of very long chain fatty acids-like; KDSR, 3-ketodihydrosphingosine reductase; PNPLA1, patatin-like phospholipase domain-containing protein 1; ULC, ultra-long-chain.

Automatic matches of the figure's words to Homo sapiens gene names (unchecked): ELOVL4, ELOVL1, CYP4F22, CERS3, KDSR, PNPLA1
